Terpenoid biosynthesis in Isodon rubescens (Rabdosia rubescens)

Class: Secondary metabolite biosynthesis

Member: Copalyl diphosphate synthase 1, chloroplastic, gene CPS1, UniProt A0A1X9IRQ7, EC 5.5.1.12
  (2E,6E,10E)-geranylgeranyl diphosphate => (+)-copalyl diphosphate [RHEA:24316] PMID:28381502, PMID:28445526
  Cofactors: Mg(2+)
  Location: Plastid, chloroplast
  Evidence for the pathway: experimental (PMID:28381502, PMID:28445526)
Member: Copalyl diphosphate synthase 2, chloroplastic, gene CPS2, UniProt A0A1X9IRP7, EC 5.5.1.12
  (2E,6E,10E)-geranylgeranyl diphosphate => (+)-copalyl diphosphate [RHEA:24316] PMID:28381502
  Cofactors: Mg(2+)
  Location: Plastid, chloroplast
  Evidence for the pathway: experimental (PMID:28381502)
Member: Ent-copalyl diphosphate synthase 4, gene CPS4, UniProt A0A1W6QDJ1, EC 5.5.1.13
  (2E,6E,10E)-geranylgeranyl diphosphate => ent-copalyl diphosphate [RHEA:14841] PMID:28381502, PMID:28445526
  Cofactors: Mg(2+)
  Location: Plastid, chloroplast
  Function: Involved in the biosynthesis of ent-kaurene diterpenoids natural products such as oridonin, miltiradiene, eriocalyxin B and nezukol, known to exhibit antitumor, anti-inflammatory and antibacterial activities (PubMed:28381502). Catalyzes the conversion of (2E,6E,10E)-geranylgeranyl diphosphate (GGPP) to ent-copalyl diphosphate (ent-CPP) (PubMed:28381502).
  Evidence for the pathway: experimental (PMID:28381502, PMID:28445526)
Member: Ent-copalyl diphosphate synthase 5, gene CPS5, UniProt A0A1X9ISN9, EC 5.5.1.13
  (2E,6E,10E)-geranylgeranyl diphosphate => ent-copalyl diphosphate [RHEA:14841] PMID:28381502, PMID:28445526
  Cofactors: Mg(2+)
  Location: Plastid, chloroplast
  Function: Involved in the biosynthesis of ent-kaurene diterpenoids natural products such as oridonin, miltiradiene, eriocalyxin B and nezukol, known to exhibit antitumor, anti-inflammatory and antibacterial activities (PubMed:28381502). Catalyzes the conversion of (2E,6E,10E)-geranylgeranyl diphosphate (GGPP) to ent-copalyl diphosphate (ent-CPP) (PubMed:28381502).
  Evidence for the pathway: experimental (PMID:28381502, PMID:28445526)
Member: Ferruginol synthase, gene CYP76AH30, UniProt A0A1Z3GBS4, EC 1.14.14.175
  abieta-8,11,13-triene + reduced [NADPH--hemoprotein reductase] + O2 => ferruginol + oxidized [NADPH--hemoprotein reductase] + H2O + H(+) [RHEA:48080] PMID:28381502
  Cofactors: heme
  Location: Endoplasmic reticulum membrane; Single-pass membrane protein
  Evidence for the pathway: experimental (PMID:28381502)
Member: Miltiradiene synthase KSL1, chloroplastic, gene KSL1, UniProt A0A1W6QDI7, EC 4.2.3.131
  (+)-copalyl diphosphate => miltiradiene + diphosphate [RHEA:33983] PMID:28381502, PMID:28445526
  Cofactors: Mg(2+)
  Location: Plastid, chloroplast
  Evidence for the pathway: experimental (PMID:28381502, PMID:28445526)
Member: Kaurene synthase like 2, chloroplastic, gene KSL2, UniProt A0A1X9ISP7, EC 4.2.3.-
  Cofactors: Mg(2+)
  Location: Plastid, chloroplast
  Function: Involved in the biosynthesis of ent-kaurene diterpenoids natural products such as oridonin, miltiradiene, eriocalyxin B and nezukol, known to exhibit antitumor, anti-inflammatory and antibacterial activities (PubMed:28381502). Catalyzes the conversion of ent-copalyl diphosphate (ent-CPP) to ent-isopimaradiene like compounds (PubMed:28381502).
  Evidence for the pathway: experimental (PMID:28381502)
Member: Nezukol synthase KSL3, gene KSL3, UniProt A0A1X9ISH5, EC 4.2.3.183, 4.2.3.131
  (+)-copalyl diphosphate => miltiradiene + diphosphate [RHEA:33983] PMID:28381502
  (+)-copalyl diphosphate + H2O => nezukol + diphosphate [RHEA:54376] PMID:28445526
  Cofactors: Mg(2+)
  Function: Involved in the biosynthesis of ent-kaurene diterpenoids natural products such as oridonin, miltiradiene, eriocalyxin B and nezukol, known to exhibit antitumor, anti-inflammatory and antibacterial activities (PubMed:28381502, PubMed:28445526). Catalyzes the conversion of (+)-copalyl diphosphate ((+)-CPP) to nezukol and miltiradiene (PubMed:28381502, PubMed:28445526). The reaction mechanism proceeds via the ionization of the diphosphate group of (+)-CPP, followed by formation of an intermediary pimar-15-en-8-yl(+) carbocation and neutralization of the carbocation by water capture at C-8 to yield nezukol (PubMed:28445526). Can interact with ent-copalyl diphosphate (ent-CPP) but seems unable to use it as substrate (PubMed:28445526).
  Evidence for the pathway: experimental (PMID:28381502)
Member: Ent-atiserene synthase KSL4, chloroplastic, gene KSL4, UniProt A0A1Z3GBK8, EC 4.2.3.185
  ent-copalyl diphosphate => ent-atiserene + diphosphate [RHEA:54496] PMID:28381502
  Cofactors: Mg(2+)
  Location: Plastid, chloroplast
  Evidence for the pathway: experimental (PMID:28381502)
Member: Ent-kaurene synthase 5, chloroplastic, gene KSL5, UniProt A0A1Z3GC64, EC 4.2.3.19
  ent-copalyl diphosphate => ent-kaur-16-ene + diphosphate [RHEA:22220] PMID:28381502
  Cofactors: Mg(2+)
  Location: Plastid, chloroplast
  Evidence for the pathway: experimental (PMID:28381502)
Member: Isopimaradiene synthase, gene KSL6, UniProt A0A1Z3GCD1, EC 4.2.3.-
  (+)-copalyl diphosphate => isopimara-8(14),15-diene + diphosphate [RHEA:32003] PMID:28381502
  Cofactors: Mg(2+)
  Location: Plastid, chloroplast
  Function: Involved in the biosynthesis of ent-kaurene diterpenoids natural products such as oridonin, miltiradiene, eriocalyxin B and nezukol, known to exhibit antitumor, anti-inflammatory and antibacterial activities (PubMed:28381502). Catalyzes the conversion of (+)-copalyl diphosphate ((+)-CPP) to isopimaradiene (PubMed:28381502).
  Evidence for the pathway: experimental (PMID:28381502)
Member: Terpene synthase 6, chloroplastic, gene TPS6, UniProt A0A1W6QDI6, EC 4.2.3.-
  Cofactors: Mg(2+)
  Location: Plastid, chloroplast
  Function: May be involved in the biosynthesis of ent-kaurene diterpenoids natural products such as oridonin, miltiradiene, eriocalyxin B and nezukol, known to exhibit antitumor, anti-inflammatory and antibacterial activities.
  Evidence for the pathway: curator inference (PMID:28445526)
